flrt2
Organism: Xenopus tropicalis

Ligands in cell-cell communication lists:
1. flrt2: listed by ConnectomeDB2025; PMID 16440004
2. fn1: listed by ConnectomeDB2025; inferred from the human pair; PMID 24585683
3. unc5a: listed by ConnectomeDB2025; inferred from the human pair; PMID 26633812
4. unc5b: listed by ConnectomeDB2025; inferred from the human pair; PMID 21673655, 26633812
5. unc5c: listed by ConnectomeDB2025; inferred from the human pair; PMID 26633812
6. unc5d: listed by ConnectomeDB2025; inferred from the human pair; PMID 21673655, 26633812